Reaction catalysed:
- 2 alpha-isomaltosyl-(1->4)-D-maltotriose = alpha-isomaltosyl-(1->3)-alpha-isomaltosyl-(1->4)-D-maltotriose + D-maltotriose
- alpha-isomaltosyl-(1->3)-alpha-isomaltosyl-(1->4)-D-maltotriose = cyclobis-(1->3)-alpha-D-isomaltosyl + D-maltotriose
Rhea reactions: 2 alpha-isomaltosyl-(1->4)-D-maltotriose = alpha-isomaltosyl-(1->3)-alpha-isomaltosyl-(1->4)-D-maltotriose + D-maltotriose (RHEA:70183); alpha-isomaltosyl-(1->3)-alpha-isomaltosyl-(1->4)-D-maltotriose = cyclobis-(1->3)-alpha-D-isomaltosyl + D-maltotriose (RHEA:70187)

Swiss-Prot proteins (1 in 1 organisms):
- Sporosarcina globispora (Bacillus globisporus): ctsY (Q8RQV0)

This is EC 2.4.1.387, isomaltosyltransferase.
Class: Transferases (EC 2.-.-.-) > Glycosyltransferases (EC 2.4.-.-) > Hexosyltransferases (EC 2.4.1.-)
Comments:
- The enzyme, found in bacteria that produce cyclobis-(1->6)-alpha-nigerosyl, acts on the products of EC 2.4.1.24.
- It catalyzes the alpha-(1->3) transfer of the isomaltosyl moiety of one substrate to another, resulting in alpha-isomaltosyl-(1->3)-alpha-isomaltosyl-alpha-(1->4)-glucan formation.
- In addition, the enzyme catalyzes the intramolecular cyclization of the product, eventually generating cyclobis-(1->6)-alpha-nigerosyl.
